A glycan

Properties
- Mass: 947.9 (Ser/Thr)
- Composition: (Gal)1 (GalNAc)1 (Neu5Ac)2 (Ser/Thr)1

Reactions
- CMP-N-acetylneuraminate + Sialyl T antigen <=> CMP + G00027 (R05914, EC 2.4.3.3, 2.4.3.7)

Pathways
- Mucin type O-glycan biosynthesis (map00512)
- Metabolic pathways (map01100)

This glycan is (Gal)1 (GalNAc)1 (Neu5Ac)2 (Ser/Thr)1.
KEGG glycan G00027

Cross-references
- CCSD:  600 601 602 604 605 606 607 608 610 611 612 3749 4200 4672
- 5161 5215 6813 7930 7941 7942 7948 7951 7953 8011 8012 8013
- 8014 8015 8016 8017 8018 8019 9121 13281 13571 14271 14272
- 18996 21557 22442 22443 22747 22750 23361 24978 29113 30507
- 32382 32428 32429 35081 35742 35990 36195 40320 41469 42351
- 42377 44021 46409 46758 46759 46760 46761 46762 46763 46764
- 46765 46766 47200 48731
- GlycomeDB: 534
- JCGGDB: JCGG-STR026341

References
- Saito S et al. Common tetrasaccharide epitope NeuAc alpha 2-->3Gal beta 1-->3(Neu-Ac alpha 2-->6)GalNAc, presented by different carrier glycosylceramides or O-linked peptides, is recognized by different antibodies and ligands having distinct specificities. J Biol Chem 269:5644-52 (1994) PMID:7509790
- Wu AM. Carbohydrate structural units in glycoproteins and polysaccharides as important ligands for Gal and GalNAc reactive lectins. J Biomed Sci 10:676-88 (2003) PMID:14631106
